MiRNA-mRNA associations involving genes in the KEGG TGFBeta-Signaling Pathway by location of action: extracellular factors (a), membrane receptors (b), and nuclear factors (c)
The TGFβ-signaling pathway and colorectal cancer: associations between dysregulated genes and miRNAs. Andrew J. Pellatt, et al. J Transl Med. 2018;16:191. PMC6038278, F2

MiRNA-mRNA associations involving genes in the KEGG TGFβ-Signaling Pathway by location of action: extracellular factors (a), membrane receptors (b), and nuclear factors (c). mRNAs are shown as squares and miRNAs are shown in triangles. miRNA-mRNA associations are shown with lines (—) between the miRNA and mRNA pair, with an identified seed match are shown with a (—|) on the mRNA end of the line. Interactions with positive beta coefficients are shown with red lines, and those with negative beta coefficients are shown with green lines. Similarly, upregulated molecules are shown in red, with brighter red indicating a higher FC, and downregulated molecules are shown in green, with brighter green indicating a FC closer to 0

Candidate Homo sapiens genes, from OCR of the figure and alias matching: THBS1, E2F5, TGIF2, TFDP1, MYC, RBL1
Candidate Mus musculus genes, from OCR of the figure and alias matching: Thbs1, E2f5, Tgif2, Tfdp1, Myc, Rbl1
